Glycerophospholipid metabolism in an organism that the file does not name
Subsystem of OptFlux repository model iTT548, a genome-scale metabolic model of an organism that the file does not name. It holds 13 reactions and 3 genes.

1. phosphatidic acid phosphatase
   Water + Phosphatidate => Orthophosphate + 1,2-Diacyl-sn-glycerol  (cytoplasm)

2. Phsophatidyl-L-serine carboxy-lyase, EC 4.1.1.65
   Phosphatidyl-L-serine => Phosphatidylethanolamine + Carbon dioxide  (cytoplasm)
   Genes: TTC0815

3. S-adenosyl-L-methionine:phosphatidylethanolamine N-methyltransferase, EC 2.1.1.17
   Phosphatidylethanolamine + S-Adenosyl-L-methionine (SAM) => S-Adenosyl-L-homocysteine + Phosphatidyl-N-methylethanolamine  (cytoplasm)
   Genes: TTC1366

4. phosphatidyl-N-methylethanolamine N-methyltransferase, EC 2.1.1.71
   S-Adenosyl-L-methionine (SAM) + Phosphatidyl-N-methylethanolamine => S-Adenosyl-L-homocysteine + phosphatidyl-N-dimethylethanolamine  (cytoplasm)

5. phosphatidyl-N-dimethylethanolamine N-methyltransferase, EC 2.1.1.71
   S-Adenosyl-L-methionine (SAM) + phosphatidyl-N-dimethylethanolamine => S-Adenosyl-L-homocysteine + phosphatidylcholine  (cytoplasm)

6. Transacylase
   Phosphatidylethanolamine + phosphatidylcholine => N-acylphosphoethanolamine + Lysophosphatidylcholine  (cytoplasm)

7. acyltransferase
   0.334 Iso-C15:0 CoA + 0.069 Anteiso-C15:0 CoA + 0.047 Iso-C16:0 CoA + 0.014 Palmitoyl-CoA (n-C16:0CoA) + 0.0015 (2E)-Hexadecenoyl-CoA (n-C16:1CoA) + 0.45 Iso-C17:0 CoA + 0.075 Anteiso-C17:1 CoA + Lysophosphatidylcholine => Coenzyme A (CoA) + phosphatidylcholine  (cytoplasm)

8. CTP:phosphatidate cytidyltransferase, EC 2.7.7.41
   Cytidine 5'-triphosphate (CTP) + Phosphatidate => Diphosphate + CDP-1,2-diacylglycerol  (cytoplasm)
   Genes: TTC0505

9. CDPdiacylglycerol:sn-glycerol-3-phosphate 3-phosphatidyltransferase
   sn-Glycerol 3-phosphate + CDP-1,2-diacylglycerol => Hydron + Cytidine-5'-monophosphate (CMP) + phosphatidylglycerophosphate  (cytoplasm)

10. Phosphatidylglycerophosphate phosphohydrolase, EC 3.1.3.27
   Water + phosphatidylglycerophosphate => phosphatidylglycerol + Orthophosphate  (cytoplasm)

11. cardiolipin synthase
   2 phosphatidylglycerol => cardiolipin + Glycerol  (cytoplasm)

12. phosphatidylinositol phosphate synthase
   1D-myo-Inositol 3-phosphate + CDP-1,2-diacylglycerol => Hydron + Cytidine-5'-monophosphate (CMP) + 1-phosphatidyl-1D-myo-inositol 3-phosphate  (cytoplasm)

13. 1-phosphatidyl-1D-myo-inositol 3-phosphatase, EC 3.1.3.64
   Water + 1-phosphatidyl-1D-myo-inositol 3-phosphate => 1-phosphatidyl-inositol + Orthophosphate  (cytoplasm)